Curated chemical-gene interactions, Comparative Toxicogenomics Database
Organism: Drosophila melanogaster

Effects on cell and tissue processes:
- the compound results in increased cellular response to DNA damage stimulus (PMID 27497765)
- the compound results in increased DNA recombination (PMID 27497765)

Compound: Urethane (MeSH D014520)
